RAB3A (Homo sapiens): relations recorded in Comparative Toxicogenomics Database
This database curates links between chemicals and genes. Its gene-to-gene pairs are inferred by rule, often only because both genes are linked to the same chemical, so the cited papers may not show a direct effect.

RAB3A has its expression controlled by NOG [PMID 27188386]; TGFB1 [PMID 30165855].
RAB3A is affected by 17beta-estradiol [PMID 30165855]; N(alpha)-methyl-L-tryptophan [PMID 31054353]; Zinc deficiency [PMID 18356318]; aflatoxin B1 [PMID 30157460]; atrazine [PMID 22378314]; benzo[a]pyrene [PMID 27901495]; butyric acid [PMID 34581912]; cisplatin [PMID 27392435]; copper(II) sulfate [PMID 19549813]; diallyl disulfide [PMID 36758788]; dicrotophos [PMID 28302478]; dorsomorphin [PMID 27188386]; entinostat [PMID 26272509, 27188386]; hydralazine [PMID 17183730]; ivermectin [PMID 32959892]; niclosamide [PMID 36318118]; paracetamol [PMID 21420995, 22230336, 33387578]; propanal [PMID 26079696]; sodium arsenite [PMID 12016162, 34032870]; valproic acid [PMID 17183730, 25979313, 28001369].